# Alg2, ALG2, alpha-1,3/1,6-mannosyltransferase (Rattus norvegicus)

Lipid-related gene in the LIPID MAPS Proteome Database (LMP013357). Gene ID 313231. UniProt Q3B8P6.

Alternate names: alpha-1,3/1,6-mannosyltransferase ALG2; alpha-1,3-mannosyltransferase ALG2; asparagine-linked glycosylation 2, alpha-1,3-mannosyltransferase homolog; asparagine-linked glycosylation 2 homolog (S. cerevisiae, alpha-1,3-mannosyltransferase);
Map Location: 5q22
KEGG pathways: Metabolic pathways; N-Glycan biosynthesis; N-glycan precursor biosynthesis
Reactome pathways: Asparagine N-linked glycosylation; Biosynthesis of the N-glycan precursor (dolichol lipid-linked oligosaccharide, LLO) and transfer to a nascent protein; Metabolism of proteins; Post-translational protein modification
GO function: alpha-1,3-mannosyltransferase activity (IEA); GDP-Man:Man1GlcNAc2-PP-Dol alpha-1,3-mannosyltransferase activity (IEA); glycolipid 6-alpha-mannosyltransferase activity (IEA)
GO process: dolichol-linked oligosaccharide biosynthetic process (IEA); protein glycosylation in endoplasmic reticulum (IEA); response to calcium ion (IEA)
GO component: membrane (IEA); nucleus (IEA); perinuclear region of cytoplasm (IEA)
Domains: ALG2; Glycosyl transferase, family 1